MNXR193872: arsenite-transporting ATPase

Reaction: H(+) (MNXM1) [side 1] + ADP (MNXM40333) [side 1] + antimonous acid (MNXM735893) [side 2] + phosphate (MNXM9) [side 1] = ATP (MNXM3) [side 1] + antimonous acid (MNXM735893) [side 1] + H2O (WATER) [side 1]
Mass and charge balanced. Transport between compartments.
Compounds:
- H(+) (MNXM1; mnx:PROTON), H, charge 1, SMILES [H+]
- ADP (MNXM40333; chebi:456216), C10H12N5O10P2, charge -3, SMILES NC1=NC=NC2=C1N=CN2[C@@H]1O[C@H](COP(=O)([O-])OP(=O)([O-])[O-])[C@@H](O)[C@H]1O
- antimonous acid (MNXM735893; chebi:49870), H3O3Sb, charge 0, SMILES [H]O[Sb](O[H])O[H]
- phosphate (MNXM9; chebi:43474), HO4P, charge -2, SMILES [H]OP(=O)([O-])[O-]
- ATP (MNXM3; chebi:30616), C10H12N5O13P3, charge -4, SMILES NC1=NC=NC2=C1N=CN2[C@@H]1O[C@H](COP(=O)([O-])OP(=O)([O-])OP(=O)([O-])[O-])[C@@H](O)[C@H]1O
- H2O (WATER; mnx:WATER), H2O, charge 0, SMILES [H]O[H]
EC numbers: 7.3.2.7 (arsenite-transporting ATPase)

The same reaction in each source database:
- MetaCyc RXN-22389: ATP [inside] + antimonous acid [inside] + H2O [inside] => ADP [inside] + phosphate [inside] + antimonous acid [outside] + H+ [inside]
